alpha-D-galactosyl-(1->3)-[alpha-L-fucosyl-(1->2)]-beta-D-galactosyl-(1->3)-N-acetyl-beta-D-galactosaminyl-(1->4)-beta-D-galactosyl-(1->4)-beta-D-glucosyl-(11')-ceramide

SwissLipids class SLM:000782030.
Parent class: Ganglioside
Formula: C42H70N2O32R2
SMILES: O[C@H]1[C@H](O[C@@H](O[C@@H]2[C@H]([C@H](O[C@@H]3[C@H](O)[C@H]([C@H](O[C@@H]4[C@H](O[C@@H](OC[C@@H]([C@@H](*)O)NC(=O)*)[C@@H]([C@H]4O)O)CO)O[C@@H]3CO)O)O[C@H](CO)[C@@H]2O)NC(C)=O)[C@@H]([C@H]1O[C@H]5O[C@@H]([C@@H]([C@@H]([C@H]5O)O)O)CO)O[C@@H]6O[C@H]([C@H]([C@H]([C@@H]6O)O)O)C)CO
ChEBI: CHEBI:142141
Subclasses: Ganglioside Gal(Fuc)-GA1(d18:1(4E)); Ganglioside Gal(Fuc)-GA1(d18:0); Ganglioside Gal(Fuc)-GA1(t18:0); Ganglioside Gal(Fuc)-GA1(d20:0); Ganglioside Gal(Fuc)-GA1(d20:1(4E))